A KEGG ortholog group

Functional classification
  KEGG Orthology (KO) > Brite Hierarchies > Protein families: genetic information processing > Transcription machinery
  KEGG Orthology (KO) > Brite Hierarchies > Protein families: genetic information processing > Chromosome and associated proteins
  Transcription machinery > Eukaryotic type > RNA polymerase II system > Coactivators > SAGA/TFTC/STAGA complex
  Chromosome and associated proteins > Eukaryotic type > Histone modification proteins > HAT complexes > SAGA complex
  Chromosome and associated proteins > Eukaryotic type > Histone modification proteins > HAT complexes > SLIK complex

This ortholog is transcriptional coactivator HFI1/ADA1.
KEGG ortholog K11362
Symbol: HFI1, ADA1

Genes in model organisms
  Saccharomyces cerevisiae (budding yeast): HFI1
  Schizosaccharomyces pombe (fission yeast): hfi1

References
  Wu PY and Winston F. Analysis of Spt7 function in the Saccharomyces cerevisiae SAGA coactivator complex. Mol Cell Biol 22:5367-79 (2002) PMID:12101232
  Grant PA et al. Expanded lysine acetylation specificity of Gcn5 in native complexes. J Biol Chem 274:5895-900 (1999) PMID:10026213
